MNXR170388: reaction in the MetaNetX namespace

Reaction: H(+) (MNXM1) + NADPH (MNXM738702) + (2E,4E)-hexadienoyl-CoA (MNXM82496) = NADP(+) (MNXM5) + (4E)-hexenoyl-CoA (MNXM745506)
Mass and charge balanced.

The same reaction in each source database:
- Rhea 54908: (2E,4E)-hexadienoyl-CoA + NADPH + H(+) = (4E)-hexenoyl-CoA + NADP(+)
